# SEC14L2 (SEC14 like lipid binding 2)

Organism: Homo sapiens
Source: PhosphoSitePlus regulatory sites

Modified sites with a known effect (1):
- S289 phosphorylation: VQISRGSsHQVEYEI | function: activity, induced | PMID 15680919

Protein type: Lipid-binding
UniProt: O76054
